One subsystem of OptFlux repository model iMF721, a genome-scale metabolic model of an organism that the file does not name: 3 reactions and 3 genes.
The model file names no subsystems; reactions are grouped by the subsystem or pathway that their identifiers have in BiGG, VMH, KEGG or MetaCyc, so a group may be only a fragment of its pathway.

1. L-Glutamate racemase, EC 5.1.1.3
   L-Glutamate ⇌ D-Glutamate  (cytosol)
   Genes: PSHAa0252

2. UDP-N-acetylmuramoyl-L-alanine:D-glutamate ligase(ADP-forming), EC 6.3.2.9
   ATP + D-Glutamate + UDP-N-acetylmuramoyl-L-alanine → ADP + Phosphate + H+ + UDP-N-acetylmuramoyl-L-alanyl-D-glutamate  (cytosol)
   Genes: PSHAa2506

3. UDP-N-acetylmuramate:L-alanine ligase (ADP-forming), EC 6.3.2.8
   ATP + L-Alanine + UDP-MurNAc → ADP + Phosphate + H+ + UDP-N-acetylmuramoyl-L-alanine  (cytosol)
   Genes: PSHAa2503

Genes: PSHAa0252, PSHAa2503, PSHAa2506

Subsystem: D-Glutamine and D-glutamate metabolism